Organism: Homo sapiens
Source: CollecTRI2
Regulator class: other regulator or complex
Content: signed links from curated resources and from text mining of abstracts (ExTRI2); counts in brackets are statements of an increase or a decrease

Activated targets (2):
- IL1RN (interleukin 1 receptor antagonist): SIGNOR (2 up, 0 down); PMID 20032313
- VTCN1 (V-set domain containing T cell activation inhibitor 1): GOA

Repressed targets (9):
- SCN2A (sodium voltage-gated channel alpha subunit 2): SIGNOR (0 up, 3 down); PMID 23357618
- SCN5A (sodium voltage-gated channel alpha subunit 5): SIGNOR (0 up, 3 down); PMID 23357618
- SCN10A (sodium voltage-gated channel alpha subunit 10): SIGNOR (0 up, 3 down); PMID 23357618
- SCN1A (sodium voltage-gated channel alpha subunit 1): SIGNOR (0 up, 3 down); PMID 23357618
- SCN11A (sodium voltage-gated channel alpha subunit 11): SIGNOR (0 up, 3 down); PMID 23357618
- SCN9A (sodium voltage-gated channel alpha subunit 9): SIGNOR (0 up, 3 down); PMID 23357618
- SCN3A (sodium voltage-gated channel alpha subunit 3): SIGNOR (0 up, 3 down); PMID 23357618
- SCN8A (sodium voltage-gated channel alpha subunit 8): SIGNOR (0 up, 3 down); PMID 23357618
- SCN4A (sodium voltage-gated channel alpha subunit 4): SIGNOR (0 up, 3 down); PMID 23357618

Regulator: IL10 (interleukin 10)
